Organism: Zea mays
Source: GreenCells
Tissue: seedling

Published markers (6):
- Zm00001d003052:  -; https://doi.org/10.1016/j.cell.2021.04.014
- Zm00001d013699:  -; https://doi.org/10.1016/j.cell.2021.04.014
- Zm00001d017444:  -; https://doi.org/10.1016/j.cell.2021.04.014
- Zm00001d037234:  -; https://doi.org/10.1016/j.cell.2021.04.014
- Zm00001d039131:  -; https://doi.org/10.1016/j.cell.2021.04.014
- Zm00001d045462:  -; https://doi.org/10.1016/j.cell.2021.04.014

Cell type: Pith_parenchyma, seedling
